Text mining of the figure suggests these Homo sapiens genes: ATP8A2, WDTC1, KLK3, SH2B2, APRT, MFAP1, DECR1, REG3A, ASAP2, MRPS30, PAPOLA, PDAP1, TUSC2, ASAP1

Caption: Transcriptomic response of genes of the sulphur assimilation pathway in various NADPH demand conditions. Induction levels (fold-changes) are indicated in boxes for 100 (left), 200 (center) and 300 (right) mM acetoin. Upregulated genes are shown in red.
Paper: A comparative transcriptomic, fluxomic and metabolomic analysis of the response of Saccharomyces cerevisiae to increases in NADPH oxidation. Magalie Celton, et al. BMC Genomics. 2012;13:317-317. PMC3431268, F5
Pathway figure: Transcriptomic response of genes of the sulphur assimilation pathway in various NADPH demand conditions
